MNXR133088: glucuronosyltransferase

Reaction: UDP (MNXM1102128) + 2-Hydroxyestradiol O-glucuronide (MNXM165946) = UDP-alpha-D-glucuronate (MNXM1104890) + 2-hydroxy-17beta-estradiol (MNXM733546)
Not balanced or not checked.
EC numbers: 2.4.1.17 (glucuronosyltransferase)

The same reaction in each source database:
- SABIO-RK 6971: UDPglucuronate + 2-Hydroxyestradiol = UDP + 2-Hydroxyestradiol O-glucuronide
